Organism: Homo sapiens

Regulation collected from pathway and interaction resources:
- NRTN (Neurturin) acts on [this complex] [CellChatDB, CellPhoneDB, ICELLNET; PMID 11544106, 9182803, 9192684]
- GDNF (Glial cell line-derived neurotrophic factor) acts on [this complex] [ICELLNET; PMID 9182803]

Intercellular roles and location: adhesion, cell adhesion, cell surface, extracellular, plasma membrane, plasma membrane transmembrane, receptor, transmembrane

Target: GFRA2+RET
Identifier: complex of O00451_P07949